PTH2R: pathway-derived functional interactions
Reactome functional interaction network. Organism: Homo sapiens.

PTH2R is acted on by [catalysis, same complex, shared input] GNAS, GNB1, GNG2.
PTH2R is acted on by [catalysis, shared input] ADORA2B.
PTH2R is functionally linked, without direction, to [same complex, shared input] PTH, PTH2, PTHLH.